References for The Proton-dependent Oligopeptide Transporter (POT/PTR) Family (TC 2.A.17)

Newstead S. (2015). Molecular insights into proton coupled peptide transport in the PTR family of oligopeptide transporters. Biochim Biophys Acta. 1850(3):488-99.
Andersen, T.G., H.H. Nour-Eldin, V.L. Fuller, C.E. Olsen, M. Burow, and B.A. Halkier. (2013). Integration of biosynthesis and long-distance transport establish organ-specific glucosinolate profiles in vegetative Arabidopsis. Plant Cell 25: 3133-3145.
Batista, M.R.B., A. Watts, and A. José Costa-Filho. (2019). Exploring Conformational Transitions and Free-Energy Profiles of Proton-Coupled Oligopeptide Transporters. J Chem Theory Comput. [Epub: Ahead of Print]
Belmondo, S., V. Fiorilli, J. Pérez-Tienda, N. Ferrol, R. Marmeisse, and L. Lanfranco. (2014). A dipeptide transporter from the arbuscular mycorrhizal fungus Rhizophagus irregularis is upregulated in the intraradical phase. Front Plant Sci 5: 436.
Bhardwaj, R.K., D. Herrera-Ruiz, N. Eltoukhy, M. Saad, and G.T. Knipp. (2006). The functional evaluation of human peptide/histidine transporter 1 (hPHT1) in transiently transfected COS-7 cells. Eur J Pharm Sci 27: 533-542.
Bippes, C.A., L. Ge, M. Meury, D. Harder, Z. Ucurum, H. Daniel, D. Fotiadis, and D.J. Müller. (2013). Peptide transporter DtpA has two alternate conformations, one of which is promoted by inhibitor binding. Proc. Natl. Acad. Sci. USA 110: E3978-3986.
Bucking, C. and P.M. Schulte. (2012). Environmental and nutritional regulation of expression and function of two peptide transporter (PepT1) isoforms in a euryhaline teleost. Comp Biochem Physiol A Mol Integr Physiol 161: 379-387.
Byrnes, K., S. Blessinger, N.T. Bailey, R. Scaife, G. Liu, and B. Khambu. (2022). Therapeutic regulation of autophagy in hepatic metabolism. Acta Pharm Sin B 12: 33-49.
Cai, H., M. Hauser, F. Naider, and J.M. Becker. (2007). Differential regulation and substrate preferences in two peptide transporters of Saccharomyces cerevisiae. Eukaryot. Cell. 6: 1805-1813.
Casagrande F., Harder D., Schenk A., Meury M., Ucurum Z., Engel A., Weitz D., Daniel H. and Fotiadis D. (2009). Projection structure of DtpD (YbgH), a prokaryotic member of the peptide transporter family. J Mol Biol. 394(4):708-17.
Chan, T., X. Lu, T. Shams, L. Zhu, M. Murray, and F. Zhou. (2016). The role of N-glycosylation in maintaining the transporter activity and expression of human Oligopeptide transporter 1 (hPepT1). Mol Pharm. [Epub: Ahead of Print]
Chao, Z.F., Y.L. Wang, Y.Y. Chen, C.Y. Zhang, P.Y. Wang, T. Song, C.B. Liu, Q.Y. Lv, M.L. Han, S.S. Wang, J. Yan, M.G. Lei, and D.Y. Chao. (2021). NPF transporters in synaptic-like vesicles control delivery of iron and copper to seeds. Sci Adv 7: eabh2450.
Chen, H.Y., S.H. Lin, L.H. Cheng, J.J. Wu, Y.C. Lin, and Y.F. Tsay. (2021). Potential transceptor AtNRT1.13 modulates shoot architecture and flowering time in a nitrate-dependent manner. Plant Cell 33: 1492-1505.
Chen, X.-Z., T. Zhu, D.E. Smith, and M.A. Hediger. (1999). Stoichiometry and kinetics of the high-affinity H+-coupled peptide transporter PepT2. J. Biol. Chem. 274: 2773-2779.
Cheng, R., Q. Xiao, J. Gong, R. Sun, Y. Du, W. Zhao, W. Zheng, and S. Gao. (2025). Comprehensive Identification and Unveiling Key Nitrate-Transporting Proteins in Oat ( L.). Front Biosci (Landmark Ed) 30: 39679.
Covitz, K.-M.Y., G.L. Amidon, and W. Sadée. (1998). Membrane topology of the human dipeptide transporter, hPEPT1, determined by epitope insertions. Biochemistry 37: 15214-15221.
Custódio, T.F., M. Killer, D. Yu, V. Puente, D.P. Teufel, A. Pautsch, G. Schnapp, M. Grundl, J. Kosinski, and C. Löw. (2023). Molecular basis of TASL recruitment by the peptide/histidine transporter 1, PHT1. Nat Commun 14: 5696.
Daniel, H. (1996). Function and molecular structure of brush border membrane peptide/H+ symporters. J. Membr. Biol. 154: 197-203.
Deshayes, S., A. Heitz, M.C. Morris, P. Charnet, G. Divita, and F. Heitz. (2004). Insight into the mechanism of internalization of the cell-penetrating carrier peptide Pep-1 through conformational analysis. Biochemistry 43: 1449-1457.
Deutschbauer, A., M.N. Price, K.M. Wetmore, W. Shao, J.K. Baumohl, Z. Xu, M. Nguyen, R. Tamse, R.W. Davis, and A.P. Arkin. (2011). Evidence-based annotation of gene function in Shewanella oneidensis MR-1 using genome-wide fitness profiling across 121 conditions. PLoS Genet 7: e1002385.
Doki, S., H.E. Kato, N. Solcan, M. Iwaki, M. Koyama, M. Hattori, N. Iwase, T. Tsukazaki, Y. Sugita, H. Kandori, S. Newstead, R. Ishitani, and O. Nureki. (2013). Structural basis for dynamic mechanism of proton-coupled symport by the peptide transporter POT. Proc. Natl. Acad. Sci. USA 110: 11343-11348.
Dong, C., Z. Jiang, X. Zhang, J. Feng, L. Wang, X. Tian, P. Xu, and X. Li. (2020). Phylogeny of Slc15 family and response to Aeromonas hydrophila infection following Lactococcus lactis dietary supplementation in Cyprinus carpio. Fish Shellfish Immunol 106: 705-714.
Dong, M., P. Li, J. Luo, B. Chen, and H. Jiang. (2023). Oligopeptide/Histidine Transporter PHT1 and PHT2 - Function, Regulation, and Pathophysiological Implications Specifically in Immunoregulation. Pharm Res. [Epub: Ahead of Print]
Döring, F., J. Will, S. Amasheh, W. Clauss, H. Ahlbrecht, and H. Daniel. (1998). Minimal molecular determinants of substrates for recognition by the intestinal peptide transporter. J. Biol. Chem. 273: 23211-23218.
Ernst, H.A., A. Pham, H. Hald, J.S. Kastrup, M. Rahman, and O. Mirza. (2009). Ligand binding analyses of the putative peptide transporter YjdL from E. coli display a significant selectivity towards dipeptides. Biochem. Biophys. Res. Commun. 389: 112-116.
Fan, X., H. Feng, Y. Tan, Y. Xu, Q. Miao, and G. Xu. (2015). A putative 6 trans-membrane nitrate transporter OsNRT1.1b plays a key role in rice under low nitrogen. J Integr Plant Biol. [Epub: Ahead of Print]
Fang, G., W.N. Konings, and B. Poolman. (2000). Kinetics and substrate specificity of membrane-reconstituted peptide transporter DtpT of Lactococcus lactis. J. Bacteriol. 182: 2530-2535.
Fei, Y.J., T. Fujita, D.F. Lapp, V. Ganapathy, and F.H. Leibach. (1998). Two oligopeptide transporters from Caenorhabditis elegans: molecular cloning and functional expression. Biochem. J. 332(Pt2): 565-572.
Frommer, W.B., S. Hummel, and D. Rentsch. (1994). Cloning of an Arabidopsis histidine transporting protein related to nitrate and peptide transporters. FEBS Lett. 347: 185-189.
Gabrielsen, M., F. Kroner, I. Black, N.W. Isaacs, A.J. Roe, and K. McLuskey. (2011). High-throughput identification of purification conditions leads to preliminary crystallization conditions for three inner membrane proteins. Mol. Membr. Biol. 28: 445-453.
Ganapathy, V. and S. Miyauchi. (2005). Transport systems for opioid peptides in mammalian tissues. AAPS J 7: E852-856.
Geissler, S., M. Zwarg, I. Knütter, F. Markwardt, and M. Brandsch. (2010). The bioactive dipeptide anserine is transported by human proton-coupled peptide transporters. FEBS J. 277: 790-795.
Groneberg, D.A., A. Fischer, K.F. Chung, and H. Daniel. (2004). Molecular mechanisms of pulmonary peptidomimetic drug and peptide transport. Am J Respir Cell Mol Biol 30: 251-260.
Gu, L., F.Q. Wang, M.J. Li, M.G. Lin, J.M. Wang, F.J. Wang, and Z.Y. Zhang. (2021). [Identification and expression analysis of NRT1 family genes in Rehmannia glutinosa]. Zhongguo Zhong Yao Za Zhi 46: 2788-2797.
Guettou, F., E.M. Quistgaard, L. Trésaugues, P. Moberg, C. Jegerschöld, L. Zhu, A.J. Jong, P. Nordlund, and C. Löw. (2013). Structural insights into substrate recognition in proton-dependent oligopeptide transporters. EMBO Rep 14: 804-810.
Hagting, A., E.R.S. Kunji, K.J. Leenhouts, B. Poolman, and W.N. Konings. (1994). The di- and tripeptide transport protein of Lactococcus lactis. J. Biol. Chem. 269: 11391-11399.
Hagting, A., J.v.d. Velde, B. Poolman and W.N. Konings (1997). Membrane topology of the di- and tripeptide transport protein of Lactococcus lactis. Biochemistry 36: 6777-6785.
Harder, D., J. Stolz, F. Casagrande, P. Obrdlik, D. Weitz, D. Fotiadis, and H. Daniel. (2008). DtpB (YhiP) and DtpA (TppB, YdgR) are prototypical proton-dependent peptide transporters of Escherichia coli. FEBS J. 275: 3290-3298.
Hauser, M., S. Kauffman, F. Naider, and J.M. Becker. (2013). Substrate preference is altered by mutations in the fifth transmembrane domain of Ptr2p, the di/tri-peptide transporter of Saccharomyces cerevisiae. Mol. Membr. Biol. 22: 215-227.
Hu, X., Y. Chen, and W. Xu. (2024). Brassica rapa selenium transporter NPF2.20 (BrNPF2.20) accounts for Se-enrichment in Chinese cabbage. Ecotoxicol Environ Saf 289: 117466. [Epub: Ahead of Print]
Ishimaru, Y., K. Washiyama, T. Oikawa, S. Hamamoto, N. Uozumi, and M. Ueda. (2017). Dimerization of GTR1 regulates their plasma membrane localization. Plant Signal Behav 0. [Epub: Ahead of Print]
Jensen JM., Aduri NG., Prabhala BK., Jahnsen R., Franzyk H. and Mirza O. (2014). Critical role of a conserved transmembrane lysine in substrate recognition by the proton-coupled oligopeptide transporter YjdL. Int J Biochem Cell Biol. 55:311-7.
Jiang, D., J. Lei, B. Cao, S. Wu, G. Chen, and C. Chen. (2019). Molecular Cloning and Characterization of Three Glucosinolate Transporter (GTR) Genes from Chinese Kale. Genes (Basel) 10:.
Kanno, Y., Y. Kamiya, and M. Seo. (2013). Nitrate does not compete with abscisic acid as a substrate of AtNPF4.6/NRT1.2/AIT1 in Arabidopsis. Plant Signal Behav 8: e26624.
Karim, S., D. Lundh, K.O. Holmström, A. Mandal, and M. Pirhonen. (2005). Structural and functional characterization of AtPTR3, a stress-induced peptide transporter of Arabidopsis. J Mol Model 11: 226-236.
Karim, S., K.O. Holmström, A. Mandal, P. Dahl, S. Hohmann, G. Brader, E.T. Palva, and M. Pirhonen. (2007). AtPTR3, a wound-induced peptide transporter needed for defence against virulent bacterial pathogens in Arabidopsis. Planta 225: 1431-1445.
Knütter, I., B. Hartrodt, G. Tóth, A. Keresztes, G. Kottra, C. Mrestani-Klaus, I. Born, H. Daniel, K. Neubert, and M. Brandsch. (2007). Synthesis and characterization of a new and radiolabeled high-affinity substrate for H+/peptide cotransporters. FEBS J. 274(22):5905-5914.
Kobayashi, N.I., N. Yamaji, H. Yamamoto, K. Okubo, H. Ueno, A. Costa, K. Tanoi, H. Matsumura, M. Fujii-Kashino, T. Horiuchi, M.A. Nayef, S. Shabala, G. An, J.F. Ma, and T. Horie. (2017). OsHKT1;5 mediates Na exclusion in the vasculature to protect leaf blades and reproductive tissues from salt toxicity in rice. Plant J. 91: 657-670.
Kobayashi, T., S. Shimabukuro-Demoto, R. Yoshida-Sugitani, K. Furuyama-Tanaka, H. Karyu, Y. Sugiura, Y. Shimizu, T. Hosaka, M. Goto, N. Kato, T. Okamura, M. Suematsu, S. Yokoyama, and N. Toyama-Sorimachi. (2014). The histidine transporter SLC15A4 coordinates mTOR-dependent inflammatory responses and pathogenic antibody production. Immunity 41: 375-388.
Komarova NY., Meier S., Meier A., Grotemeyer MS. and Rentsch D. (2012). Determinants for Arabidopsis peptide transporter targeting to the tonoplast or plasma membrane. Traffic. 13(8):1090-105.
Komarova, N.Y., K. Thor, A. Gubler, S. Meier, D. Dietrich, A. Weichert, M. Suter Grotemeyer, M. Tegeder, and D. Rentsch. (2008). AtPTR1 and AtPTR5 transport dipeptides in planta. Plant Physiol. 148: 856-869.
Kottra, G., A. Stamfort, and H. Daniel. (2002). PEPT1 as a paradigm for membrane carriers that mediate electrogenic bidirectional transport of anionic, cationic, and neutral substrates. J. Biol. Chem. 277: 32683-32691.
Kumar, A., N. Sandhu, P. Kumar, G. Pruthi, J. Singh, S. Kaur, and P. Chhuneja. (2022). Genome-wide identification and in silico analysis of NPF, NRT2, CLC and SLAC1/SLAH nitrate transporters in hexaploid wheat (Triticum aestivum). Sci Rep 12: 11227.
Kusano, H., H. Tabata, H. Li, K. Kanazawa, H. Minami, Y. Kato, Y. Tobimatsu, and K. Yazaki. (2025). Taxus NPF transporter involved in the uptake of 10-deacetylbaccatin III facilitates the biosynthesis of taxane compounds. Plant J. 122: e70146.
Leibach, F.H. and V. Ganapathy. (1996). Peptide transporters in the intestine and the kidney. Annu. Rev. Nutr. 16: 99-119.
Li, C., Z. Yue, S. Newstead, and G.A. Voth. (2022). Proton coupling and the multiscale kinetic mechanism of a peptide transporter. Biophys. J. [Epub: Ahead of Print]
Lichtinger, S.M., J.L. Parker, S. Newstead, and P.C. Biggin. (2024). The mechanism of mammalian proton-coupled peptide transporters. Elife 13:.
Lin, Y.C. and Y.F. Tsay. (2023). Study of vacuole glycerate transporter NPF8.4 reveals a new role of photorespiration in C/N balance. Nat Plants 9: 803-816.
Liu, K.H. and Y.F. Tsay. (2003). Switching between the two action modes of the dual-affinity nitrate transporter CHL1 by phosphorylation. EMBO. J. 22: 1005-1013.
Liu, X.H., J.F. Zhao, T. Wang, and M.B. Wu. (2018). Design, identification, antifungal evaluation and molecular modeling of chlorotetaine derivatives as new anti-fungal agents. Nat Prod Res 1-9. [Epub: Ahead of Print]
M Jensen J., A Ernst H., Wang X., Hald H., C Ditta A., Ismat F., Rahman M. and Mirza O. (2012). Functional Investigation of Conserved Membrane-Embedded Glutamate Residues in the Proton-Coupled Peptide Transporter YjdL. Protein Pept Lett. 19(3):282-7.
Martín, Y., F.J. Navarro, and J.M. Siverio. (2008). Functional characterization of the Arabidopsis thaliana nitrate transporter CHL1 in the yeast Hansenula polymorpha. Plant Mol. Biol. 68: 215-224.
Meredith, D. (2004). Site-directed mutation of arginine 282 to glutamate uncouples the movement of peptides and protons by the rabbit proton-peptide cotransporter PepT1. J. Biol. Chem. 279: 15795-15798.
Miyamoto, K.-I., T. Shiraga, K. Morita, H. Yamamoto, H. Haga, Y. Taketani, I. Tamai, Y. Sai, A. Tsuji, and E. Takeda. (1996). Sequence, tissue distribution and developmental changes in rat intestinal oligopeptide transporter. Biochim. Biophys. Acta 1305: 34-38.
Mori, A., T. Masuda, S. Ito, and S. Ohtsuki. (2022). Human Hepatic Transporter Signature Peptides for Quantitative Targeted Absolute Proteomics: Selection, Digestion Efficiency, and Peptide Stability. Pharm Res. [Epub: Ahead of Print]
Newstead, S., D. Drew, A.D. Cameron, V.L. Postis, X. Xia, P.W. Fowler, J.C. Ingram, E.P. Carpenter, M.S. Sansom, M.J. McPherson, S.A. Baldwin, and S. Iwata. (2011). Crystal structure of a prokaryotic homologue of the mammalian oligopeptide-proton symporters, PepT1 and PepT2. EMBO. J. 30: 417-426.
Nour-Eldin, H.H., T.G. Andersen, M. Burow, S.R. Madsen, M.E. Jørgensen, C.E. Olsen, I. Dreyer, R. Hedrich, D. Geiger, and B.A. Halkier. (2012). NRT/PTR transporters are essential for translocation of glucosinolate defence compounds to seeds. Nature 488: 531-534.
Oppermann, H., M. Heinrich, C. Birkemeyer, J. Meixensberger, and F. Gaunitz. (2019). The proton-coupled oligopeptide transporters PEPT2, PHT1 and PHT2 mediate the uptake of carnosine in glioblastoma cells. Amino Acids 51: 999-1008.
Paulsen, I.T. and R.A. Skurray. (1994). The POT family of transport proteins. Trends in Biochem. Sci. 18: 404.
Pieri, M., C. Gan, P. Bailey, and D. Meredith. (2009). The transmembrane tyrosines Y56, Y91 and Y167 play important roles in determining the affinity and transport rate of the rabbit proton-coupled peptide transporter PepT1. Int J Biochem. Cell Biol. 41: 2204-2213.
Pujol-Giménez, J., S.P. Baumann, T.M. Ho, B. Augustynek, and M.A. Hediger. (2024). Functional Characterization of the Lysosomal Peptide/Histidine Transporter PHT1 () by Solid Supported Membrane Electrophysiology (SSME). Biomolecules 14:.
Quistgaard, E.M., M. Martinez Molledo, and C. Löw. (2017). Structure determination of a major facilitator peptide transporter: Inward facing PepTSt from Streptococcus thermophilus crystallized in space group P3121. PLoS One 12: e0173126.
Rentsch, D., M. Laloi, I. Rouhara, E. Schmelzer, S. Delrot, and W.B. Frommer. (1995). NTR1 encodes a high affinity oligopeptide transporter in Arabidopsis. FEBS Lett. 370: 264-268.
Romano, A., G. Kottra, A. Barca, N. Tiso, M. Maffia, F. Argenton, H. Daniel, C. Storelli, and T. Verri. (2005). High-affinity peptide transporter PEPT2 (SLC15A2) of the zebrafish Danio rerio: functional properties, genomic organization, and expression analysis. Physiol Gen. 24: 207-217.
Rubio-Aliaga, I., M. Boll, and H. Daniel. (2000). Cloning and Characterization of the Gene Encoding the Mouse Peptide Transporter PEPT2. Biochem. and Biophys. Research Communications 276: 734-741.
Rühl, A., S. Hoppe, I. Frey, H. Daniel, and M. Schemann. (2005). Functional expression of the peptide transporter PEPT2 in the mammalian enteric nervous system. J Comp Neurol 490: 1-11.
Saier, M.H., Jr., B.H. Eng, S. Fard, J. Garg, D.A. Haggerty, W.J. Hutchinson, D.L. Jack, E.C. Lai, H.J. Liu, D.P. Nusinew, A.M. Omar, S.S. Pao, I.T. Paulsen, J.A. Quan, M. Sliwinski, T.-T. Tseng, S. Wachi, and G.B. Young. (1999). Phylogenetic characterization of novel transport protein families revealed by genome analyses. Biochim. Biophys. Acta 1422: 1-56.
Santin, A., M.T. Russo, L.M. de Los Ríos, M. Chiurazzi, M.R. d''Alcalà, B. Lacombe, M.I. Ferrante, and A. Rogato. (2023). The tonoplast localized protein PtNPF1 participates in the regulation of nitrogen response in diatoms. New Phytol. [Epub: Ahead of Print]
Schniers, B.K., D. Rajasekaran, K. Korac, T. Sniegowski, V. Ganapathy, and Y.D. Bhutia. (2021). PEPT1 is essential for the growth of pancreatic cancer cells: a viable drug target. Biochem. J. 478: 3757-3774.
Segonzac, C., J.C. Boyer, E. Ipotesi, W. Szponarski, P. Tillard, B. Touraine, N. Sommerer, M. Rossignol, and R. Gibrat. (2007). Nitrate efflux at the root plasma membrane: identification of an Arabidopsis excretion transporter. Plant Cell. 19: 3760-3777.
Sharma, N., N.G. Aduri, A. Iqbal, B.K. Prabhala, and O. Mirza. (2016). Peptide Selectivity of the Proton-Coupled Oligopeptide Transporter from Neisseria meningitidis. J. Mol. Microbiol. Biotechnol. 26: 312-319.
Shen, J., M. Hu, X. Fan, Z. Ren, C. Portioli, X. Yan, M. Rong, and M. Zhou. (2022). Extracellular domain of PepT1 interacts with TM1 to facilitate substrate transport. Structure. [Epub: Ahead of Print]
Shimizu, T., Y. Kanno, H. Suzuki, S. Watanabe, and M. Seo. (2021). Arabidopsis NPF4.6 and NPF5.1 Control Leaf Stomatal Aperture by Regulating Abscisic Acid Transport. Genes (Basel) 12:.
Singh, A.K., S. Apurva, K.J. Tazally, C.K. D''Costa, B.K. Prabhala, and S. Haider. (2025). Conformational Landscape of the Di- and Tripeptide Permease A Transport Cycle. J Chem Inf Model. [Epub: Ahead of Print]
Solcan N., Kwok J., Fowler PW., Cameron AD., Drew D., Iwata S. and Newstead S. (2012). Alternating access mechanism in the POT family of oligopeptide transporters. EMBO J. 31(16):3411-21.
Song, F., Y. Hu, Y. Wang, D.E. Smith, and H. Jiang. (2018). Functional Characterization of Human Peptide/Histidine Transporter 1 in Stably Transfected MDCK Cells. Mol Pharm 15: 385-393.
Song, J.T., H.S. Seo, S.I. Song, J.S. Lee, and Y.D. Choi. (2000). NTR1 encodes a floral nectary-specific gene in Brassica campestris L. ssp. pekinensis. Plant Mol. Biol. 42: 647-655.
Sreedharan, S., O. Stephansson, H.B. Schiöth, and R. Fredriksson. (2011). Long evolutionary conservation and considerable tissue specificity of several atypical solute carrier transporters. Gene 478: 11-18.
Steiner, H.-Y., F. Naider, and J.M. Becker. (1995). The PTR family: a new group of peptide transporters. Mol. Microbiol. 16: 825-834.
Steiner, H.-Y., W. Song, L. Zhang, F. Naider, J.M. Becker, and G. Stacey. (1994). An arabidopsis peptide transporter is a member of a new class of membrane transport proteins. Plant Cell 6: 1289-1299.
Sugiura, M., M.N. Georgescu, and M. Takahashi. (2007). A nitrite transporter associated with nitrite uptake by higher plant chloroplasts. Plant Cell Physiol. 48: 1022-1035.
Sun, J. and N. Zheng. (2015). Molecular Mechanism Underlying the Plant NRT1.1 Dual-Affinity Nitrate Transporter. Front Physiol 6: 386.
Søndergaard, H.B., B. Brodin, and C.U. Nielsen. (2008). HPEPT1 is responsible for uptake and transport of Gly-Sar in the human bronchial airway epithelial cell-line Calu-3. Pflugers Arch 456(3): 611-622.
Tsay, Y.-F., J.I. Schroeder, K.A. Feldmann, and N.M. Crawford. (1993). The herbicide sensitivity gene CHL1 of Arabidopsis encodes a nitrate-inducible nitrate transporter. Cell 72: 705-713.
Verri, T., A. Barca, P. Pisani, B. Piccinni, C. Storelli, and A. Romano. (2016). Di- and tripeptide transport in vertebrates: the contribution of teleost fish models. J Comp Physiol B. [Epub: Ahead of Print]
Viennois, E., A. Pujada, J. Zen, and D. Merlin. (2018). Function, Regulation, and Pathophysiological Relevance of the POT Superfamily, Specifically PepT1 in Inflammatory Bowel Disease. Compr Physiol 8: 731-760.
Vizcaíno, J.A., R.E. Cardoza, M. Hauser, R. Hermosa, M. Rey, A. Llobell, J.M. Becker, S. Gutiérrez, and E. Monte. (2006). ThPTR2, a di/tri-peptide transporter gene from Trichoderma harzianum. Fungal Genet Biol 43: 234-246.
von Wittgenstein, N.J., C.H. Le, B.J. Hawkins, and J. Ehlting. (2014). Evolutionary classification of ammonium, nitrate, and peptide transporters in land plants. BMC Evol Biol 14: 11.
Wang, C., C. Chu, X. Ji, G. Luo, C. Xu, H. He, J. Yao, J. Wu, J. Hu, and Y. Jin. (2022). Biology of Peptide Transporter 2 in Mammals: New Insights into Its Function, Structure and Regulation. Cells 11:.
Wang, L., J. Jiang, H. Yin, X. Wang, Q. Li, H. Li, J. Wu, and Q. Lu. (2025). Solute carrier family 15 member 4, an emerging therapeutic target for systemic lupus erythematosus. Int Rev Immunol 1-15. [Epub: Ahead of Print]
Wang, Y., K. Wei, L. Ruan, P. Bai, L. Wu, L. Wang, and H. Cheng. (2022). Systematic Investigation and Expression Profiles of the Nitrate Transporter 1/Peptide Transporter Family (NPF) in Tea Plant (). Int J Mol Sci 23:.
Weitz, D., D. Harder, F. Casagrande, D. Fotiadis, P. Obrdlik, B. Kelety, and H. Daniel. (2007). Functional and structural characterization of a prokaryotic peptide transporter with features similar to mammalian PEPT1. J. Biol. Chem. 282: 2832-2839.
Wu, C., Y. Xiang, P. Huang, M. Zhang, M. Fang, W. Yang, W. Li, F. Cao, L.H. Liu, W. Pu, and S. Duan. (2023). Molecular identification and physiological functional analysis of NtNRT1.1B that mediated nitrate long-distance transport and improved plant growth when overexpressed in tobacco. Front Plant Sci 14: 1078978.
Wu, J., R. Li, Y. Shen, X. Zhang, X. Wang, Z. Wang, Y. Zhao, L. Huang, L. Zhang, and B. Zhang. (2023). Candida tropicalis oligopeptide transporters assist in the transmembrane transport of the antimicrobial peptide CGA-N9. Biochem. Biophys. Res. Commun. 649: 101-109.
Wu, M., S. Tong, S. Waltersperger, K. Diederichs, M. Wang, and L. Zheng. (2013). Crystal structure of Ca2+/H+ antiporter protein YfkE reveals the mechanisms of Ca2+ efflux and its pH regulation. Proc. Natl. Acad. Sci. USA 110: 11367-11372.
Wu, Z., X. Lei, Y. Zhang, S. Wu, Z. Hou, K. Ma, H. Pei, F. Shang, and T. Xue. (2025). The membrane protein DtpT plays an important role in biofilm formation and stress resistance in foodborne Staphylococcus aureus RMSA49. Food Res Int 208: 116249.
Xu, L., Y. Li, I.S. Haworth, and D.L. Davies. (2010). Functional role of the intracellular loop linking transmembrane domains 6 and 7 of the human dipeptide transporter hPEPT1. J. Membr. Biol. 238: 43-49.
Zhang, H., S. Li, M. Shi, S. Wang, L. Shi, F. Xu, and G. Ding. (2020). Genome-Wide Systematic Characterization of the Family Genes and Their Transcriptional Responses to Multiple Nutrient Stresses in Allotetraploid Rapeseed. Int J Mol Sci 21:.
Zhao, Y., G. Mao, M. Liu, L. Zhang, X. Wang, and X.C. Zhang. (2014). Crystal structure of the E. coli peptide transporter YbgH. Structure 22: 1152-1160.
Zhou, J.-J., F.L. Theodoulou, I. Muldin, B. Ingemarsson, and A.J. Miller. (1998). Cloning and functional characterization of a Brassica napus transporter that is able to transport nitrate and histidine. J. Biol.Chem. 273: 12017-12023.
Zhou, X., M. Thamotharan, A. Gangopadhyay, C. Serdikoff, and S.A. Adibi. (2000). Characterization of an oligopeptide transporter in renal lysosomes. Biochim. Biophys. Acta 1466: 372-378.